Automatic matches of the figure's words to Homo sapiens gene names (unchecked): BRCA2, FANCD2, PSEN1, FMN1, MTG1, ANKRD2, MT1JP, NCAPG2

Caption: (A) In the biosynthesis pathway, GTP and ribulose-5-P are converted to 2,5-diamino-6-(5-phospho-D-ribosylamino)-pyrimidin-4(3H)-one (DARPP) and 3,4-dihydroxyl-2-butanone 4-phosphate (3,4-DHBP), respectively, by the bifunctional GTP cyclohydrolase II/ DHBP synthase, RibA2. DARPP is deaminated and the side chain subsequently reduced by the bifunctional riboflavin deaminase/ 5-amino-6-(5-phosphoribosylamino) uracil reductase, RibG, to form 5-amino-6-ribitylamino-2,4(1H,3H)-pyrimidinedione-5-phosphate (ArPP). Dephosphorylation of ArPP by an unknown phosphatase generates 5-amino-6-D-ribitylaminouracil (5-A-RU). 5-A-RU together with 3,4-DHBP are condensed by the lumazine synthase, RibH (RibH1/RibH2), to yield 6,7-dimethyl-8-ribityllumazine (DMRL). Two molecules of DMRL are converted to riboflavin and 5-A-RU by the riboflavin synthase, RibC via a dismutation reaction. In the utilization pathway, riboflavin is converted to FMN and FAD by the bifunctional kinase/ FAD synthetase, RibF. The deazaflavin, F420, is produced from 5-A-RU by the sequential action of FbiC, FbiA and FbiB. The deletion mutations are shown in red. (B) Genomic context of the riboflavin biosynthesis genes in Msm and Mtb
Paper: Disruption of riboflavin biosynthesis in mycobacteria establishes riboflavin pathway intermediates as key precursors of MAIT cell agonists. Melissa D. Chengalroyen, et al. PLoS Pathog. 2025 Jul;21(7). PMC12240317, F1
Pathway figure: Riboflavin biosynthesis and utilization pathways in mycobacteria
